Organism: Arabidopsis thaliana
EC: 2.4.1.-; 2.4.1.195

Reactions catalysed
indolylmethylthiohydroximate + Uridine diphosphate glucose => Uridine 5'-diphosphate + indolylmethyl-desulfoglucosinolate

Function
Involved in the biosynthesis of glucosinolate. In in vitro assay, may use phenylacetothiohydroximate (PATH), but not phenylacetic acid (PAA), indole-3-acetic acid (IAA) or salicylic acid (SA) as substrate. Specific for the thiohydroximate functional group and does not glucosylate the carboxylate group or a hydroxyl group.

Enzyme or complex: UDP-glycosyltransferase 74B1 (UGT74B1, UniProt O48676)